Pathway: carbohydrate sulfation
Organism: Mus musculus (Mouse)

Class: Protein modification

Member: Carbohydrate sulfotransferase 10, gene Chst10, UniProt Q6PGK7, EC 2.8.2.-
  3-O-{beta-D-GlcA-(1->[3)-alpha-D-Xyl-(1->3)-beta-D-GlcA-(1->](n)-4)-beta-D-Xyl-(1->4)-Rib-ol-P-Rib-ol-P-3-beta-D-GalNAc-(1->3)-beta-D-GlcNAc-(1->4)-O-6-P-alpha-D-Man}-L-Thr-[protein] + 3'-phosphoadenylyl sulfate => 3-O-{O-3-S-beta-D-GlcA-(1->[3)-alpha-D-Xyl-(1->3)-beta-D-GlcA-(1->](n)-4)-beta-D-Xyl-(1->4)-Rib-ol-P-Rib-ol-P-3-beta-D-GalNAc-(1->3)-beta-D-GlcNAc-(1->4)-O-6-P-alpha-D-Man}-L-Thr-[protein] + adenosine 3',5'-bisphosphate + H(+) [RHEA:68304]
  17beta-estradiol 3-O-(beta-D-glucuronate) + 3'-phosphoadenylyl sulfate => 17beta-estradiol 3-O-(3-sulfo-beta-D-glucuronate) + adenosine 3',5'-bisphosphate + H(+) [RHEA:68696]
  17beta-estradiol 3-O-(beta-D-glucuronate) 17-sulfate + 3'-phosphoadenylyl sulfate => 17beta-estradiol 3-O-(3-sulfo-beta-D-glucuronate) 17-sulfate + adenosine 3',5'-bisphosphate + H(+) [RHEA:68660]
  17beta-estradiol 17-O-(beta-D-glucuronate) + 3'-phosphoadenylyl sulfate => 17beta-estradiol 17-O-(3-sulfo-beta-D-glucuronate) + adenosine 3',5'-bisphosphate + H(+) [RHEA:68664]
  16alpha,17beta-estriol 3-O-(beta-D-glucuronate) + 3'-phosphoadenylyl sulfate => 16alpha,17beta-estriol 3-O-(3-sulfo-beta-D-glucuronate) + adenosine 3',5'-bisphosphate + H(+) [RHEA:68668]
  16alpha,17beta-estriol 16-O-(beta-D-glucuronate) + 3'-phosphoadenylyl sulfate => 16alpha,17beta-estriol 16-O-(3-sulfo-beta-D-glucuronate) + adenosine 3',5'-bisphosphate + H(+) [RHEA:68672]
  16alpha,17beta-estriol 17-O-(beta-D-glucuronate) + 3'-phosphoadenylyl sulfate => 16alpha,17beta-estriol 17-O-(3-sulfo-beta-D-glucuronate) + adenosine 3',5'-bisphosphate + H(+) [RHEA:68700]
  estrone 3-O-(beta-D-glucuronate) + 3'-phosphoadenylyl sulfate => estrone 3-O-(3-sulfo-beta-D-glucuronate) + adenosine 3',5'-bisphosphate + H(+) [RHEA:68676]
  3alpha,20alpha-dihydroxy-5beta-pregnane 3-O-(beta-D-glucuronate) + 3'-phosphoadenylyl sulfate => 3alpha,20alpha-dihydroxy-5beta-pregnane 3-O-(3-sulfo-beta-D-glucuronate) + adenosine 3',5'-bisphosphate + H(+) [RHEA:68680]
  testosterone 17-O-(beta-D-glucuronate) + 3'-phosphoadenylyl sulfate => testosterone 17-O-(3-sulfo-beta-D-glucuronate) + adenosine 3',5'-bisphosphate + H(+) [RHEA:68684]
  3beta-androst-5-en-17-one 3-O-(beta-D-glucuronate) + 3'-phosphoadenylyl sulfate => 3beta-androst-5-en-17-one 3-O-(3-sulfo-beta-D-glucuronate) + adenosine 3',5'-bisphosphate + H(+) [RHEA:68688]
  3alpha,17alpha-dihydroxy-5beta-androstane-11-one-17beta-carboxylate 3-O-(beta-D-glucuronate) + 3'-phosphoadenylyl sulfate => 3alpha,17alpha-dihydroxy-5beta-androstane-11-one-17beta-carboxylate 3-O-(3-sulfo-beta-D-glucuronate) + adenosine 3',5'-bisphosphate + H(+) [RHEA:68692]
  3alpha-hydroxyetiocholan-17-one 3-O-(beta-D-glucuronate) + 3'-phosphoadenylyl sulfate => 3alpha-hydroxyetiocholan-17-one 3-O-(3-sulfo-beta-D-glucuronate) + adenosine 3',5'-bisphosphate + H(+) [RHEA:68704]
  Location: Golgi apparatus membrane; Single-pass type II membrane protein
  Function: Catalyzes the transfer of sulfate from 3'-phosphoadenylyl sulfate (PAPS) to position 3 of terminal glucuronic acid of both protein- and lipid-linked oligosaccharides. Participates in biosynthesis of HNK-1 carbohydrate structure 3-O-sulfo-beta-D-GlcA-(1->3)-beta-D-Gal-(1->4)-D-GlcNAc-R, a sulfated glucuronyl-lactosaminyl residue carried by many neural recognition molecules, which is involved in cell interactions during ontogenetic development and in synaptic plasticity in the adult. May be indirectly involved in synapse plasticity of the hippocampus, via its role in HNK-1 biosynthesis (PubMed:12213450, PubMed:12358771). Sulfates terminal glucuronyl residue of the laminin globular (LG)-domain binding epitope on DAG1/alpha-dystroglycan and prevents further polymerization by LARGE1 glycosyltransferase. Likely defines the chain length of LG epitope, conferring binding specificity to extracellular matrix components (By similarity). Plays a role in down-regulating the steroid hormones. Sulfates glucuronidated estrogens and androgens with an impact in hormone cycle and fertility. Has a preference for glucuronyl moiety at the 3-hydroxyl group of a sterol ring rather than the 17-hydroxyl group, showing high catalytic efficiency for 17beta-estradiol 3-O-(beta-D-glucuronate) and dehydroepiandrosterone 3-O-(beta-D-glucuronate) hormones (By similarity) (PubMed:23269668).
  Evidence for the pathway: by similarity
Member: Carbohydrate sulfotransferase 2, gene Chst2, UniProt Q80WV3, EC 2.8.2.-
  an N-acetyl-beta-D-glucosaminyl-(1->3)-beta-D-galactosyl-(1->4)-N-acetyl-beta-D-glucosaminyl derivative + 3'-phosphoadenylyl sulfate => a 6-O-sulfo-N-acetyl-beta-D-glucosaminyl-(1->3)-beta-D-galactosyl-(1->4)-N-acetyl-beta-D-glucosaminyl derivative + adenosine 3',5'-bisphosphate + H(+) [RHEA:82911] PMID:9712885
  an N(4)-{alpha-Neu5Ac-(2->6)-beta-D-Gal-(1->4)-beta-D-GlcNAc-(1->2)-alpha-D-Man-(1->3)-[beta-D-GlcNAc-(1->3)-beta-D-Gal-(1->4)-beta-D-GlcNAc-(1->3)-beta-D-Gal-(1->4)-beta-D-GlcNAc-(1->2)-alpha-D-Man-(1->6)]-beta-D-Man-(1->4)-beta-D-GlcNAc-(1->4)-beta-D-GlcNAc}-L-asparaginyl-[protein] + 3'-phosphoadenylyl sulfate => an N(4)-{alpha-Neu5Ac-(2->6)-beta-D-Gal-(1->4)-beta-D-GlcNAc-(1->2)-alpha-D-Man-(1->3)-[6-O-sulfo-beta-D-GlcNAc-(1->3)-beta-D-Gal-(1->4)-beta-D-GlcNAc-(1->3)-beta-D-Gal-(1->4)-beta-D-GlcNAc-(1->2)-alpha-D-Man-(1->6)]-beta-D-Man-(1->4)-beta-D-GlcNAc-(1->4)-beta-D-GlcNAc}-L-asparaginyl-[protein] + adenosine 3',5'-bisphosphate + H(+) [RHEA:82975]
  N(4)-{beta-D-GlcNAc-(1->2)-alpha-D-Man-(1->3)-[beta-D-GlcNAc-(1->2)-alpha-D-Man-(1->6)]-beta-D-Man-(1->4)-beta-D-GlcNAc-(1->4)-beta-D-GlcNAc}-L-asparaginyl-[protein] + 3'-phosphoadenylyl sulfate => an N(4)-{6-O-sulfo-beta-D-GlcNAc-(1->2)-alpha-D-Man-(1->3)-[beta-D-GlcNAc-(1->2)-alpha-D-Man-(1->6)]-beta-D-Man-(1->4)-beta-D-GlcNAc-(1->4)-beta-D-GlcNAc}-L--asparaginyl-[protein] + adenosine 3',5'-bisphosphate + H(+) [RHEA:84275]
  a 3-O-{beta-D-galactosyl-(1->3)-[N-acetyl-beta-D-glucosaminyl-(1->6)]-N-acetyl-alpha-D-galactosaminyl}-L-threonyl-[protein] + 3'-phosphoadenylyl sulfate => 3-O-{beta-D-galactosyl-(1->3)-[6-O-sulfo-N-acetyl-beta-D-glucosaminyl-(1->6)]-N-acetyl-alpha-D-galactosaminyl}-L-threonyl-[protein] + adenosine 3',5'-bisphosphate + H(+) [RHEA:67864] PMID:16227985
  3-O-{beta-D-galactosyl-(1->3)-[N-acetyl-beta-D-glucosaminyl-(1->6)]-N-acetyl-alpha-D-galactosaminyl}-L-seryl-[protein] + 3'-phosphoadenylyl sulfate => 3-O-{beta-D-galactosyl-(1->3)-[6-O-sulfo-N-acetyl-beta-D-glucosaminyl-(1->6)]-N-acetyl-alpha-D-galactosaminyl}-L-seryl-[protein] + adenosine 3',5'-bisphosphate + H(+) [RHEA:67868] PMID:16227985
  3-O-{N-acetyl-beta-D-glucosaminyl-(1->3)-beta-D-galactosyl-(1->3)-N-acetyl-alpha-D-galactosaminyl}-L-threonyl-[protein] + 3'-phosphoadenylyl sulfate => 3-O-{6-O-sulfo-N-acetyl-beta-D-glucosaminyl-(1->3)-beta-D-galactosyl-(1->3)-N-acetyl-alpha-D-galactosaminyl}-L-threonyl-[protein] + adenosine 3',5'-bisphosphate + H(+) [RHEA:67856] PMID:16227985
  a 3-O-{N-acetyl-beta-D-glucosaminyl-(1->3)-beta-D-galactosyl-(1->3)-N-acetyl-alpha-D-galactosaminyl}-L-seryl-[protein] + 3'-phosphoadenylyl sulfate => a 3-O-{6-O-sulfo-N-acetyl-beta-D-glucosaminyl-(1->3)-beta-D-galactosyl-(1->3)-N-acetyl-alpha-D-galactosaminyl}-L-seryl-[protein] + adenosine 3',5'-bisphosphate + H(+) [RHEA:67860] PMID:16227985
  Location: Golgi apparatus, trans-Golgi network membrane; Single-pass type II membrane protein
  Evidence for the pathway: experimental (PMID:16227985)
Member: Carbohydrate sulfotransferase 4, gene Chst4, UniProt Q9R1I1, EC 2.8.2.-
  3-O-{N-acetyl-beta-D-glucosaminyl-(1->3)-beta-D-galactosyl-(1->3)-N-acetyl-alpha-D-galactosaminyl}-L-threonyl-[protein] + 3'-phosphoadenylyl sulfate => 3-O-{6-O-sulfo-N-acetyl-beta-D-glucosaminyl-(1->3)-beta-D-galactosyl-(1->3)-N-acetyl-alpha-D-galactosaminyl}-L-threonyl-[protein] + adenosine 3',5'-bisphosphate + H(+) [RHEA:67856] PMID:16227985
  a 3-O-{N-acetyl-beta-D-glucosaminyl-(1->3)-beta-D-galactosyl-(1->3)-N-acetyl-alpha-D-galactosaminyl}-L-seryl-[protein] + 3'-phosphoadenylyl sulfate => a 3-O-{6-O-sulfo-N-acetyl-beta-D-glucosaminyl-(1->3)-beta-D-galactosyl-(1->3)-N-acetyl-alpha-D-galactosaminyl}-L-seryl-[protein] + adenosine 3',5'-bisphosphate + H(+) [RHEA:67860] PMID:16227985
  a 3-O-{beta-D-galactosyl-(1->3)-[N-acetyl-beta-D-glucosaminyl-(1->6)]-N-acetyl-alpha-D-galactosaminyl}-L-threonyl-[protein] + 3'-phosphoadenylyl sulfate => 3-O-{beta-D-galactosyl-(1->3)-[6-O-sulfo-N-acetyl-beta-D-glucosaminyl-(1->6)]-N-acetyl-alpha-D-galactosaminyl}-L-threonyl-[protein] + adenosine 3',5'-bisphosphate + H(+) [RHEA:67864] PMID:10435581, PMID:16227985
  3-O-{beta-D-galactosyl-(1->3)-[N-acetyl-beta-D-glucosaminyl-(1->6)]-N-acetyl-alpha-D-galactosaminyl}-L-seryl-[protein] + 3'-phosphoadenylyl sulfate => 3-O-{beta-D-galactosyl-(1->3)-[6-O-sulfo-N-acetyl-beta-D-glucosaminyl-(1->6)]-N-acetyl-alpha-D-galactosaminyl}-L-seryl-[protein] + adenosine 3',5'-bisphosphate + H(+) [RHEA:67868] PMID:10435581, PMID:16227985
  Location: Golgi apparatus membrane; Single-pass type II membrane protein
  Function: Sulfotransferase involved in SELL/L-selectin ligand biosynthesis pathway. Catalyzes the transfer of the sulfate group from 3'-phospho-5'-adenylyl sulfate (PAPS) onto the hydroxyl group at C-6 position of the non-reducing N-acetylglucosamine (GlcNAc) residue within O-linked mucin-type glycans (PubMed:10435581, PubMed:14597732, PubMed:15111310, PubMed:15319280, PubMed:16227985, PubMed:16227986). Contributes to generate sialyl 6-sulfo Lewis X determinant (also known as MECA-79 epitope) for SELL recognition, a prerequisite for continuous lymphocyte homing into peripheral lymph nodes and antigen immune surveillance. Transfers the sulfate group primarily on core 2 GlcNAcbeta1-6(Galbeta1-3)GalNAcalphaSer/Thr and extended core 1 GlcNAcbeta1-3Galbeta1-3GalNAcalphaSer/Thr based O-linked glycans on CD34 and GLYCAM1 peripheral node addressins (PNAds) expressed on the lumenal side of high endothelial venules (HEVs) (PubMed:10435581, PubMed:14593101, PubMed:15111310, PubMed:15319280, PubMed:16227985, PubMed:16227986). The recognition of PNAds by SELL initiates a multistep process comprising tethering and rolling of blood lymphocytes on HEVs against the blood flow, followed by chemokine signaling, integrin-mediated lymphocyte adhesion onto endothelial cells and lymphocyte transendothelial migration. Modulates rolling velocity and differential T and B lymphocyte recruitment into peripheral lymph nodes, with a major role in B lymphocyte homing (PubMed:10435581, PubMed:14597732, PubMed:15319280, PubMed:16227985, PubMed:16227986). Might be redundant in sulfation of MADCAM1 and lymphocyte trafficking to mesenteric lymph nodes (PubMed:10435581, PubMed:11520459, PubMed:16227986). Can also sulfonate core 3 GlcNAcbeta1-3GalNAc-R based glycans as well as GlcNAcbeta1-3Galbeta1-Glc, GlcNAcbeta1-6ManOMe and GlcNAcbeta1-2Man oligosaccharides, which might be ectopically expressed during tumorigenesis (By similarity).
  Evidence for the pathway: experimental (PMID:10435581, PMID:16227985)
Member: Carbohydrate sulfotransferase 9, gene Chst9, UniProt Q76EC5, EC 2.8.2.-
  Location: Golgi apparatus membrane; Single-pass type II membrane protein
  Function: Catalyzes the transfer of sulfate from 3'-phosphoadenylyl sulfate (PAPS) to position 4 of non-reducing N-acetylgalactosamine (GalNAc) residues in both N-glycans and O-glycans (PubMed:12944377). Transfers sulfate to the C-4 hydroxyl of terminal beta-1,4-linked GalNAc in the sequence GalNAc-beta-1,4GlcNAcbeta-R found on N-linked oligosaccharides and to the nonterminal beta-1,4-linked GalNAc in chondroitin and dermatan. Required for biosynthesis of glycoprotein hormones lutropin and thyrotropin, by mediating sulfation of their carbohydrate structures (By similarity).
  Evidence for the pathway: by similarity
Member: Galactose-3-O-sulfotransferase 2, gene Gal3st2, UniProt Q6XQH0, EC 2.8.2.-
  Location: Golgi apparatus, Golgi stack membrane; Single-pass type II membrane protein
  Function: Catalyzes the transfer of a sulfate group from 3'-phosphoadenylyl sulfate (PAPS) to the C-3 hydroxyl group of terminal non-reducing beta-galactosyl residues (PubMed:15926885). Acts preferentially to core 1 (Gal-beta-1,3-GalNAc-alpha-1-R) and type 2 (Gal-beta-1,4-GlcNAc-R) chains (PubMed:15926885). Displays species-dependent substrate specificity (PubMed:15926885). Participates in galactose sulfation and shows substrate preference for structures such as lacto-N-neotetraose (nLc4), and the Gal-beta-1,4-GlcNAc-beta unit in mucin core-2 (Probable).
  Evidence for the pathway: experimental (PMID:15926885)
Member: Galactose-3-O-sulfotransferase 3, gene Gal3st3, UniProt P61315, EC 2.8.2.-
  Location: Golgi apparatus, Golgi stack membrane; Single-pass type II membrane protein
  Function: Catalyzes the transfer of a sulfate group from 3'-phosphoadenylyl sulfate (PAPS) to the C-3 hydroxyl group of terminal non-reducing beta-1,4-linked galactose residues in both N-glycans and O-glycans. It acts efficiently on type 2 chains (Gal-beta-1,4-GlcNAc-R) found in N-glycans and core 2-branched O-glycans (Gal-beta-1,4-GlcNAc-beta-1,6(Gal-beta-1,3)GalNAc-R). In contrast, it shows poor activity on type 1 chains (Gal-beta-1,3-GlcNAc-R) and intermediate activity on core 1 structures (Gal-beta-1,3-GalNAc-R). Participates in the glycoconjugates sulfation namely the 3'-sulfated Lewis X epitope (Gal-beta-1,4(Fuc-alpha-1,3)GlcNAc), by sulfating N-acetyllactosamine (Gal-beta-1,4-GlcNAc) at the 3' position; then the resulting modification is fucosylated by FUT5.
  Evidence for the pathway: by similarity
